Transport systems of one family in the Transporter Classification Database (β-Barrel Porins).

The Francisella siderophore transporter, FslE, of 509 aas and 1 N-terminal TMS plus several peaks of low hydrophobicity that are probably not TMSs. The protein may consist of β-strands in the outer membrane. It shows weak similarity with TC# 1.B.94.1.8, but this protein shows multiple repeat sequences. It is a member of the LbfU family.
  Example: FslE of Francisella tularensis (Q5NIP1) [Gram-negative Bacteria]
  Protein: Q5NIP1 - FTT0025c - Francisella tularensis subsp. tularensis GN=FTT0025c PE=4 SV=1 - 5 TMS - Secreted

FlxA-like family protein of 419 aas with 1 N-terminal TMS and a β-barrel structure.
  Example: FlxA-like protein of Cysteiniphilum bacterium
  Protein: WP_192483531.1 - MULTISPECIES: FlxA-like family protein - Cysteiniphilum

DUF3573 domain-containing protein of 468 aas with one N-terminal TMS.
  Example: DUF3573 protein of Francisellaceae bacterium
  Protein: MDC0534897.1 - DUF3573 domain-containing protein - Francisellaceae bacterium

LbtU family siderophore porin of 417 aas with 1 N-terminal TMS.
  Example: LbtU of Thiotrichales bacterium
  Protein: MCF6767999.1 - LbtU family siderophore porin - Thiotrichales bacterium 19S11-10 - 1 TMS

LbtU family siderophore porin of 511 aas and 1 N-terminal TMS.
  Example: LbtU of Methylococcales bacterium
  Protein: MEO1880709.1 - MAG: LbtU family siderophore porin - Methylococcales bacterium

Legiobactin receptor, LbtU of 361 aas with one N-terminal TMS and 16 predicted beta-strands (Chatfield et al., 2011).
  Example: LbtU of Legionella pneumoniae (E2JEY3) [Bacteria]
  Protein: E2JEY3 - Legiobactin utilization protein - Legionella pneumophila 130b - 1 TMS

Protein of 355 aas froom Chlorobium luteolum.
  Example: Protein, possible porin of Chlorobium luteolum
  Protein: Q3B579 - Porin domain-containing protein - Chlorobium luteolum (strain DSM 273 / BCRC 81028 / 2530) (Pelodictyon luteolum)

Putative porin of 526 aas and 1 putative N-terminal TMS.
  Example: Poring of Legionella drancourtii
  Protein: G9EJT0 - Coiled-coil protein - Legionella drancourtii LLAP12

This is The LbfU Siderophore Porin (LSP) Family (TC 1.B.101).